EC 2.1.3.9: N-acetylornithine carbamoyltransferase

Reaction catalysed:
- N(2)-acetyl-L-ornithine + carbamoyl phosphate = N(2)-acetyl-L-citrulline + phosphate + H(+)
Other names: acetylornithine transcarbamylase; AOTC; N-acetylornithine transcarbamylase
Comments:
- Differs from EC 2.1.3.3.
- This enzyme replaces EC 2.1.3.3 in the canonic arginine biosynthetic pathway of several eubacteria and has no catalytic activity with L-ornithine as substrate.
Class: Transferases (EC 2.-.-.-) > Transferring one-carbon groups (EC 2.1.-.-) > Carboxy- and carbamoyltransferases (EC 2.1.3.-)
Rhea reactions: N(2)-acetyl-L-ornithine + carbamoyl phosphate = N(2)-acetyl-L-citrulline + phosphate + H(+) (RHEA:18609)
Pathways recorded on its proteins:
- Amino-acid biosynthesis; L-arginine biosynthesis (4)

Swiss-Prot proteins (4 in 4 organisms):
- Xanthomonas campestris pv. campestris (strain ATCC 33913 / DSM 3586 / NCPPB 528 / LMG 568 / P 25): argF' (Q8P8J2)
- Xanthomonas citri pv. citri (strain 306): argF' (Q8PK25)
- Xylella fastidiosa (strain 9a5c): argF' (Q9PEN0)
- Xylella fastidiosa (strain Temecula1 / ATCC 700964): argF' (Q87EL4)
